Organism: Homo sapiens

Regulation collected from pathway and interaction resources:
1. CDKN2A (Tumor suppressor ARF) induces transcription of [this gene product] [TransmiR; PMID 21170085]
2. CDKN2A (Cyclin-dependent kinase inhibitor 2A) induces transcription of [this gene product] [TransmiR; PMID 21170085]
3. HNF4A (Hepatocyte nuclear factor 4-alpha) induces transcription of [this gene product] [TransmiR; PMID 23775631]
4. MEF2A (Myocyte-specific enhancer factor 2A) regulates transcription of [this gene product] [TransmiR; PMID 23154418]

Target: hsa-miR-410-3p
Identifier: MIMAT0002171